Reaction catalysed:
- Endopeptidase activity with very broad specificity, although some subsite preference have been noted, e.g. large hydrophobic residues in the P1 and P4 positions, and Pro in the P2 position. Best known for its action on caseins, although it has been shown to hydrolyze hemoglobin and oxidized insulin B-chain

Swiss-Prot proteins (4 in 3 organisms):
- Lacticaseibacillus paracasei (Lactobacillus paracasei): prtP (Q02470)
- Lactococcus lactis subsp. cremoris (Streptococcus cremoris): prtP (P16271), prt (P15293)
- Lactococcus lactis subsp. cremoris (strain SK11): prtP (P15292)

This is EC 3.4.21.96, lactocepin.
Other names: extracellular lactococcal proteinase; lactococcal cell envelope-associated proteinase; wall-associated serine proteinase
Class: Hydrolases (EC 3.-.-.-) > Acting on peptide bonds (peptidases) (EC 3.4.-.-) > Serine endopeptidases (EC 3.4.21.-)
Comments:
- Responsible for the hydrolysis of casein in milk and the provision of peptides essential for cell growth.
- Specificity differences between lactocepins from different starter strains may be partly responsible for imparating different flavor qualities to cheese.
- Belongs to peptidase family S8.
